MNXR95797: N-acetylmuramoyl-L-alanine amidase

Reaction: N-Acetyl-D-muramoyl-L-alanine + H2O = L-alanine + N-Acetyl-D-muramoate
Not balanced or not checked.
Compounds:
- N-Acetyl-D-muramoyl-L-alanine (MNXM1102123; biggM:acmama)
- H2O (WATER; mnx:WATER), H2O, charge 0, SMILES [H]O[H]
- L-alanine (MNXM1105732; chebi:57972), C3H7NO2, charge 0, SMILES C[C@H]([NH3+])C(=O)[O-]
- N-Acetyl-D-muramoate (MNXM12354; biggM:acmam)
EC numbers: 3.5.1.28 (N-acetylmuramoyl-L-alanine amidase)

The same reaction in each source database:
- BiGG AMAA (N-acetylmuramoyl-L-alanine amidase): L-Alanine + N-Acetyl-D-muramoate = H2O H2O + N-Acetyl-D-muramoyl-L-alanine
